aspartate--phenylpyruvate transaminase
Rhea reaction RHEA:14097

Enzyme classification: EC 2.6.1.70, aspartate--phenylpyruvate transaminase
Equation: 3-phenylpyruvate + L-aspartate = oxaloacetate + L-phenylalanine
Left side:
- 3-phenylpyruvate [keto-phenylpyruvate]: CHEBI:18005; formula C9H7O3, charge -1; SMILES O=C([O-])C(=O)Cc1ccccc1
- L-aspartate [L-aspartate(1−)]: CHEBI:29991; formula C4H6NO4, charge -1; SMILES [NH3+][C@@H](CC(=O)[O-])C(=O)[O-]
Right side:
- oxaloacetate [oxaloacetate(2−)]: CHEBI:16452; formula C4H2O5, charge -2; SMILES O=C([O-])CC(=O)C(=O)[O-]
- L-phenylalanine [L-phenylalanine zwitterion]: CHEBI:58095; formula C9H11NO2, charge 0; SMILES [NH3+][C@@H](Cc1ccccc1)C(=O)[O-]
Reaction SMILES (left to right): O=C([O-])C(=O)CC1=CC=CC=C1.[NH3+][C@@H](CC(=O)[O-])C(=O)[O-]>>O=C([O-])CC(=O)C(=O)[O-].[NH3+][C@@H](CC1=CC=CC=C1)C(=O)[O-]
Status: approved, chemically balanced.
Gene Ontology function: GO:0047319 L-aspartate:phenylpyruvate transaminase activity
Cross-references: MetaCyc 2.6.1.70-RXN; KEGG R00695
Comment: Published in: Holger, Z. and Kula, M.-R. Isolation and characterization of a highly inducible L-aspartate-phenylpyruvate transaminase from Pseudomonas putida. J. Biotechnol. 3 (1985) 19–31. DOI:10.1016/0168-1656(85)90004-5

Enzymes curated in Swiss-Prot (1 proteins, 1 organisms):
- Atropa belladonna (Belladonna) (Deadly nightshade): ArAT4, Aromatic amino acid aminotransferase 4 (A0A0D3LQY6; physiological direction right-to-left; experimental; PMID:25228340)
